A KEGG ortholog group

Pathways
* Homologous recombination (map03440)
* Fanconi anemia pathway (map03460)

Functional classification
* KEGG Orthology (KO) > Brite Hierarchies > Protein families: genetic information processing > DNA repair and recombination proteins
* DNA repair and recombination proteins > Eukaryotic type > DSBR (double strand breaks repair) > HR (homologous recombination) > Bloom's syndrome complex (BTR)
* DNA repair and recombination proteins > Eukaryotic type > DSBR (double strand breaks repair) > FA (Fanconi anemia) pathway > Bloom's syndrome complex (BTR)

The ortholog described above: RecQ-mediated genome instability protein 1
KEGG ortholog K15364
Symbol: NCE4, RMI1

Genes in model organisms
* Saccharomyces cerevisiae (budding yeast): RMI1
* Schizosaccharomyces pombe (fission yeast): rmi1

References
* Mullen JR et al. Yeast Rmi1/Nce4 controls genome stability as a subunit of the Sgs1-Top3 complex. Mol Cell Biol 25:4476-87 (2005) PMID:15899853
